Reaction: tetradecanoyl-CoA:electron-transfer flavoprotein 2,3-oxidoreductase
KEGG reaction R03990

Equation:
Tetradecanoyl-CoA + FAD <=> trans-Tetradec-2-enoyl-CoA + FADH2

Compounds:
* FAD (C00016, C27H33N9O15P2)
* FADH2 (C01352, C27H35N9O15P2)
* Tetradecanoyl-CoA (C02593, C35H62N7O17P3S)
* trans-Tetradec-2-enoyl-CoA (C05273, C35H60N7O17P3S)

Substrate-product pairs:
* Tetradecanoyl-CoA / trans-Tetradec-2-enoyl-CoA (RC00052)
* FAD / FADH2 (RC00126)

Pathways:
* Fatty acid degradation (map00071)
* Metabolic pathways (map01100)
* Fatty acid metabolism (map01212)

Modules:
* beta-Oxidation (M00087)

Enzymes:
* acyl-CoA oxidase (EC 1.3.3.6)
* and (EC 1.3.8.7)
* 1.3.99.14 cyclohexanone dehydrogenase (EC 1.3.8.8)
* 1.3.99.4 3-oxosteroid 1-dehydrogenase (EC 1.3.8.9)
* (EC 1.3.99.-)

Orthologs:
* acyl-CoA oxidase (ACOX1_3, POX1, K00232): human ACOX1, ACOX3; budding yeast POX1; Arabidopsis ACX3, ACX6, ACX5, AT3G06690, ACX4, ACX1, ACX2
* acyl-CoA dehydrogenase (ACADM, acd, K00249): human ACADM; Arabidopsis IBR3
* long-chain-acyl-CoA dehydrogenase (ACADL, K00255): human ACADL
* acyl-CoA dehydrogenase (fadE, K06445): E. coli fadE
* very long chain acyl-CoA dehydrogenase (ACADVL, K09479): human ACADVL

Cross-references:
* RHEA: 28361

References:
* Campbell JW and Cronan JE Jr. The enigmatic Escherichia coli fadE gene is yafH. J Bacteriol 184:3759-64 (2002) PMID:12057976
